Roles of mTORC1 and mTORC2 in regulating metabolic diseases, cancer, and aging
mTOR: Its Critical Role in Metabolic Diseases, Cancer, and the Aging Process. Sulaiman K. Marafie, et al. Int J Mol Sci. 2024 Jun;25(11). PMC11173325, F2

The roles of mTORC1 and mTORC2 in regulating metabolic diseases, cancer, and aging. Differential mTORC1 activity has been shown to be protective against diabetes and cancer, in addition to prolonging life span (top panel). mTORC1 hyperactivity hampers the production of ketone bodies in the liver, protecting against diabetic ketogenesis. In contrast, a reduction in mTORC1 activity promotes the accumulation of senescent cells due to the downregulation of S6K1 and upregulation of PD-L1, which in turn triggers autophagy, slowing the aging process. Moreover, increased levels of NLRC3 due to reduced mTORC1 signaling exert inhibitory effects against cancer, further improving overall health. However, hyperactivation of both mTORC1 and mTORC2 induces progressive outcomes towards metabolic diseases and cancers (bottom panel). Increased activities of both furin and IRS-1 due to continuous mTORC1 activation cause high glucose levels, reduced GSIS, and promote insulin resistance. Taken together, such disruptions directly contribute to β-cell dysfunction, and eventually, diabetes. Increased TGs and lower LDL promote the accumulation of lipid droplets, leading to obesity in a mTORC1-SNAT2-dependent manner. Inhibiting autophagy also plays a role in exacerbating metabolic outcomes that lead to NAFLD driven by eIF4E. Moreover, the crosstalk between both mTOR complexes has also been shown to further inhibit the autophagic pathway, leading to cancer. mTORC2 hyperactivation, due to PTEN loss, leads to continuous cell proliferation, further driving cancer progression. mTORC1 and 2, mammalian target of rapamycin complex 1 and 2; S6K1, P70-S6K1; PD-L1, programmed death-ligand 1; NLRC3, nucleotide-binding domain and leucine-rich repeats 3; IRS-1, insulin receptor substrate 1; SNAT2, sodium-coupled neutral amino acid transporter 2; eIF4E, eukaryotic translation initiation factor 4E; PTEN, phosphatase and tensin homolog; Glu, glucose; GSIS; glucose-stimulated insulin secretion; IR, insulin resistance; TG, triglyceride; LDL, lipoprotein lipase; NAFLD, nonalcoholic fatty liver disease (Created with BioRender.com accessed on 25 May 2024)

Automatic matches of the figure's words to Homo sapiens gene names (unchecked): NLRC3, FURIN, IRS1, EIF4E, PTEN, TG
